Pathway figure: Making a Killer: Selecting the Optimal Natural Killer Cells for Improved Immunotherapies
Paper: Making a Killer: Selecting the Optimal Natural Killer Cells for Improved Immunotherapies. Samantha A. Barnes, et al. Front Immunol. 2021;12:765705. PMC8578927, F1
Candidate Homo sapiens genes, from OCR of the figure and alias matching: FAS, IFNG, CCL5, XCL1
Candidate Mus musculus genes, from OCR of the figure and alias matching: Fas, Fasl, Ifng, Ccl5, Xcl1

Caption: NK Cells Exert a Range of Direct and Indirect Antitumor Effects. NK cell activation is governed by the net balance between signals received through various activating and inhibitory NK cell receptors. When the balance is tipped towards activation, NK cells can directly lyse target cells through release of the preformed cytotoxic granules granzyme B and perforin (natural killing) or by the engagement of target cell death receptors by NK cell-expressed death receptor ligands TRAIL and FasL (death receptor pathway). Antibody opsonized target cells may also be directly lysed through engagement of the NK cell IgG Fc region receptor III (FcγRIII; CD16) in a process of antibody dependent cell-mediated cytotoxicity (ADCC). Activated NK cells are also potent producers of immunomodulatory cytokines (such as interferon gamma (IFNγ), tumor necrosis factor alpha (TNFα), and granulocyte-macrophage colony-stimulating factor (GM-CSF)) and chemokines (including interleukin-8 (IL-8), CCL5, and XCL1) which activate and recruit other immune cells to the tumor microenvironment, indirectly driving a multifaceted antitumor response. Created with (Biorender.com).
